Pathway figure: EpCAM Aptamer-siRNA Chimera Targets and Regress Epithelial Cancer
Paper: EpCAM Aptamer-siRNA Chimera Targets and Regress Epithelial Cancer. Nithya Subramanian, et al. PLoS One. 2015;10(7):e0132407. PMC4503753, Fig 7
Candidate Homo sapiens genes, from OCR of the figure and alias matching: EPCAM, CD44, SOX2, NANOG, CTNNB1, FHL2, BCL2

Caption: The EpCAM aptamer siRNA chimeric construct (EpApt-siEp) binds to the EpCAM receptor and gets internalized (1) and released in the cytoplasm where gets into Ago complex with dicer enzyme (2) to generate siRNA. The siRNA loaded into RISC complex (3) binds to the EpCAM mRNA (4) and leads to mRNA degradation (5). The EpCAM proteolysis leads to release of EpICD (EpCAM intracellular domain), shedding of EpEx (EpCAM extracellular domain) from EpTM (EpCAM transmembrane domain) (6) and the EpICD complexes with Wnt signaling mediators, β-catenin, FHL2 and TCF (7) to translocate to nucleus and regulate the gene transcription of pluripotency markers, SOX2, OCT4, NANOG, EpCAM, CD133, CD44 and aids in proliferation (8) upon EpCAM silencing these markers are downregulated (9) and cell proliferation is hampered(10). The EpCAM silencing leads to apoptotic cell death by downregulation of pluripotency, CSC markers, survivin, IAPs, Bcl2, p27, HSP70, catalase and claspin, by affecting intrinsic apoptotic pathway (11) leading to cell death(12). Overall, the knockdown of EpCAM using EpApt-siEp chimera leads to the inhibition of the nuclear signaling mediated by the EpICD, thereby decreases the cancer stem cell marker expression and induces apoptosis that brings down the tumorigenicity.
